MNXR200062: reaction in the MetaNetX namespace

Reaction: (9S)-hydroxy-(10E,12Z)-octadecadienoate + Acceptor = a reduced two electron carrier + 9-oxo-ODE
Not balanced or not checked.
Compounds:
- (9S)-hydroxy-(10E,12Z)-octadecadienoate (MNXM1364490; chebi:77852), C18H31O3, charge -1, SMILES CCCCC/C=C\C=C\[C@@H](O)CCCCCCCC(=O)[O-]
- Acceptor (MNXM8975; keggC:C00028)
- a reduced two electron carrier (MNXM36; metacycM:Donor-H2), H4*, charge 0, SMILES [H][*]([H])([H])[H]
- 9-oxo-ODE (MNXM737149; chebi:72842), C18H30O3, charge 0, SMILES CCCCC/C=C\C=C\C(=O)CCCCCCCC(=O)O

The same reaction in each source database:
- MetaCyc RXN-23464: 9(S)-HODE + an oxidized electron carrier => 9-oxo-ODE + a reduced two electron carrier
